Caption: Major factors affecting adipose-derived mesenchymal stem/stromal cell (ASC) differentiation into endothelial cells (ECs). Fibroblast growth factor 2 (FGF-2) activates the phosphoinositide 3-kinase (PI3K)/protein kinase B (AKT) pathway, leading to the phosphorylation of forkhead box protein O1 (FOXO1), which decreases its transcriptional activity. As a result, the levels of miR-145 decrease and the levels of its downstream target V-ets avian erythroblastosis virus E26 oncogene homolog 1 (ETS1) increase, which upregulate the transcription of EC-related genes. VEGF, on the other hand, activates ERK signaling pathway via VEGFR2 activation, leading to upregulation of EC genes, while MMP2 and -14 induce VEGFR2 cleavage and decrease in downstream signaling. Additionally, environmental factors such as shear force, hypoxia, EC priming of ASCs and 3D culture conditions enhance endothelial differentiation of ASCs.
Paper: Angiogenic Effects and Crosstalk of Adipose-Derived Mesenchymal Stem/Stromal Cells and Their Extracellular Vesicles with Endothelial Cells. Swarna Rautiainen, et al. Int J Mol Sci. 2021 Oct;22(19):10890. PMC8509224, F2
Pathway figure: Angiogenic Effects and Crosstalk of Adipose-Derived Mesenchymal Stem/Stromal Cells and Their Extracellular Vesicles with Endothelial Cells
